Pathway figure: Lipid rafts in persistent Helicobacter pylori infection: a narrative review
Paper: Role of lipid rafts in persistent Helicobacter pylori infection: a narrative review. Renjie Liu, et al. Ann Transl Med. 2022 Mar;10(6):376. PMC9011227, F1
Automatic matches of the figure's words to Homo sapiens gene names (unchecked): STAT1, JAK1, CXCL9

Caption: Signal transduction mediated by lipid rafts in persistent Hp infection. (A) Hp infects the host cell by binding to integrin α5β1 on lipid rafts and injects CagA into the host cell to activate the NF-κB/IL-8 signaling pathway and promote inflammation. (B) Hp recruits RAGE into the lipid raft to activate the NF-κB/IL-8 signaling pathway and promote inflammation. (C) The correct assembly of IFNGR subunits is dependent on the lipid raft integrity and essential for IFNG/JAK/STAT signal transduction. (D) Hp uses CGT to disrupt the structure of the lipid raft on the host cell membrane, making IFNGR unable to assemble properly, which in turn frustrates IFN-γ signaling, and helps Hp evade inflammatory response. RAGE, receptor for advanced glycosylation end-products; CagA, cytotoxin-associated protein; NF-κB, nuclear factor-κB; IL-8, interleukin 8; IFN-γ, interferon-γ; CGT, cholesterol-α-glucosyltransferase; Hp, Helicobacter pylori; IFNGR, interferon-γ receptor.
